CDP-diacylglycerol biosynthesis in Escherichia coli O139:H28 (strain E24377A / ETEC)

Class: Phospholipid metabolism

Sub-pathway: CDP-diacylglycerol from sn-glycerol 3-phosphate
Step 1 of 3: Glycerol-3-phosphate acyltransferase, gene plsB (EcE24377A_4594), UniProt A7ZUR3, EC 2.3.1.15
  sn-glycerol 3-phosphate + an acyl-CoA = a 1-acyl-sn-glycero-3-phosphate + CoA [RHEA:15325]
  Location: Cell inner membrane; Peripheral membrane protein; Cytoplasmic side
  Evidence for the pathway: by sequence model
